Pathway figure: Syphilis mimicry (secondary and tertiary) in autoimmune diseases
Paper: Syphilis and Tuberculosis as Mimickers of Autoimmune Diseases: Diagnostic Overlap and Surveillance Implications in Mexico. Gustavo Esteban Lugo-Zamudio, et al. Diseases. 2025 Oct;13(10). PMC12563065, F2

Caption: Pathway of syphilis mimicry (secondary and tertiary) in autoimmune diseases. (A) Infection stage, (B) atypical clinical manifestations, and (C) mimicking autoimmune diseases. Created in BioRender. https://BioRender.com/3w4jcno
